Acetylene
KEGG compound C01548
Also called: Ethyne

Properties
* Formula: C2H2
* Exact mass: 26.0157
* Mol weight: 26.04

Reactions
* Acetaldehyde <=> Acetylene + H2O (R05380, EC 4.2.1.112)
* Acetylene + Reduced ferredoxin + 2 H+ + ATP + H2O <=> Ethylene + Oxidized ferredoxin + ADP + Orthophosphate (R05496, EC 1.18.6.1)

Pathways
* Chloroalkane and chloroalkene degradation (map00625)
* Microbial metabolism in diverse environments (map01120)

Cross-references
* CAS: 74-86-2
* PubChem: 4707
* PDB-CCD: C2H[PDBj]
* NIKKAJI: J1.940B
